FGF5: pathway-derived functional interactions
Reactome functional interaction network. Organism: Homo sapiens.

FGF5 acts on [activation, catalysis] HRAS, KRAS, NRAS.
FGF5 acts on [catalysis, same complex, shared input] RPS27A, UBA52, UBB, UBC.
FGF5 acts on and is acted on by [activation, catalysis, shared input] FGF2.
FGF5 acts on and is acted on by [catalysis, same complex, shared input] FGFR2, FGFR3, FRS2.
FGF5 acts on and is acted on by [catalysis, shared input] FGF1, FGF10, FGF16, FGF17, FGF18, FGF20, FGF22, FGF23, FGF3, FGF4, FGF6, FGF7, FGF8, FGF9.
FGF5 is acted on by [activation] GIPC1, IL1RAP, IL1RL1, IL33, IRAK1, IRAK4, MYD88, TGFBR3, TRAF6.
FGF5 is acted on by [catalysis] MAPK1, MAPK3.
FGF5 is functionally linked, without direction, to [activation, inhibition] ANOS1.
FGF5 is functionally linked, without direction, to [same complex, shared input] CBL, FLRT1, FLRT2, FLRT3, FRS3, GAB1, GRB2, PIK3CA, PIK3R1, PLCG1, PTPN11, SHC1, SOS1.
FGF5 is functionally linked, without direction, to [same complex] PIK3CB, PIK3R2.
FGF5 is inhibited by (-) [inhibition, same complex, shared input] FGFR1.